Pathway figure: G Protein-Coupled Receptors (GPCRs)-Mediated Calcium Signaling in Ovarian Cancer: Focus on GPCRs activated by Neurotransmitters and Inflammation-Associated Molecules
Paper: G Protein-Coupled Receptors (GPCRs)-Mediated Calcium Signaling in Ovarian Cancer: Focus on GPCRs activated by Neurotransmitters and Inflammation-Associated Molecules. Dragoș-Valentin Predescu, et al. Int J Mol Sci. 2019 Nov;20(22):5568. PMC6888001, F8
Automatic matches of the figure's words to Homo sapiens gene names (unchecked): JAK2, VEGFC, EGFR

Caption: Agonist (e.g., chemokines) binds chemokine receptors, that either couple the PLC signaling pathway with a stimulatory effect (+) that triggers intracellular calcium release (↑ Ca2+), or couple the AC signaling pathway with an inhibitory effect (-) that induces cAMP decrease (↓ cAMP), or couple the PI3K signaling pathway stimulating MAPK. CXCR4 receptors stimulate the secretion of integrin β-1 and VEGF-C and their cross-talk with EGFR stimulate cell proliferation in ovarian cancer cell lines. In patients, the CXCR4/CXCL12 axis contributes to cancer progression, by stimulating tumor cell proliferation, migration and invasion. CXCR4 receptors are expressed only in a subpopulation of biopsies from primary ovarian tumors.
